RGS8 (Homo sapiens): relations recorded in INOH
The pairs below are inferred automatically from reactions and complexes. Any citations are for those, not for the pair itself. Where INOH names a whole class, such as kinases, every member is listed, tested or not.

RGS8 is in a complex with GNAI1 [PMID 14762218]; GNAI2 [PMID 14762218]; GNAQ [PMID 14762218]; GNAS [PMID 14762218].